TRX2 (SGD:S000003441)
GO-CAM causal activity model. Organism: Saccharomyces cerevisiae S288C.

Annotated activities:
- TRX2 has disulfide oxidoreductase activity [sequence similarity: PMID 1988444]
- TRX2 acts in vacuole inheritance [mutant phenotype: PMID 8603912]
- TRX2 acts in retrograde vesicle-mediated transport, Golgi to endoplasmic reticulum [direct assay: PMID 9813082]
- TRX2 acts in vacuole fusion, non-autophagic [direct assay: PMID 9657146]
- TRX2 acts in protein deglutathionylation [direct assay: PMID 20074363]
- TRX2 acts in cell redox homeostasis [genetic interaction: PMID 22561702]
- TRX2 acts in endoplasmic reticulum to Golgi vesicle-mediated transport [direct assay: PMID 9813082]
- TRX2 acts in glutathione metabolic process [genetic interaction: PMID 23242256]
- TRX2 acts in protein deglutathionylation (input YVC1) [mutant phenotype: PMID 27708136]
- TRX2 acts in sulfate assimilation [genetic interaction: PMID 2026619]
Other statements:
- TRX2 (located in cytosol) [direct assay: PMID 8603912]